Candidate Homo sapiens genes, from OCR of the figure and alias matching: IGF1, CTNNB1, SMAD7, SMAD1

Caption: Small molecules guiding mesenchymal stem cell osteogenic cell fate determination. Wnt, BMP, and Notch signaling cascades are the three major pathways governing the expression of the master regulator runt-related transcription factor 2 during mesenchymal stem cell (MSC) osteogenic commitment. The activation of Wnt, Notch and BMP signaling pathways by small molecules promotes the osteogenesis of MSCs. The MAPK and PI3K/AKT signaling pathways interfere with GSK3 phosphorylation and β-catenin degradation and therefore exert an effect on osteogenesis. The AMP-activated protein kinase pathway has also recently been shown to be involved in osteogenic regulation. AMPK: AMP-activated protein kinase.
Paper: Small molecules for mesenchymal stem cell fate determination. Yu-Hao Cheng, et al. World J Stem Cells. 2019 Dec 26;11(12):1084-1103. PMC6904864, Figure 1
Pathway figure: Small molecules guiding mesenchymal stem cell osteogenic cell fate determination
